MRPL19: pathway-derived functional interactions
Reactome functional interaction network. Organism: Homo sapiens.

- MRPL19 is acted on by [catalysis, same complex, shared input] AURKAIP1, CHCHD1, DAP3, ERAL1, KGD4, MRPS10, MRPS11, MRPS12, MRPS14, MRPS15, MRPS16, MRPS17, MRPS18A, MRPS18B, MRPS18C, MRPS2, MRPS21, MRPS22, MRPS23, MRPS24, MRPS25, MRPS26, MRPS27, MRPS28, MRPS30, MRPS31, MRPS33, MRPS34, MRPS35, MRPS5, MRPS6, MRPS7, MRPS9, PTCD3.
- MRPL19 is acted on by [catalysis, shared input] MTIF2, MTIF3.
- MRPL19 is functionally linked, without direction, to [same complex, shared input] GFM1, GFM2, MRPL58, MRRF, MTRF1L, TUFM.
- MRPL19 is functionally linked, without direction, to [same complex] GADD45GIP1, MRPL1, MRPL10, MRPL11, MRPL12, MRPL13, MRPL14, MRPL15, MRPL16, MRPL17, MRPL18, MRPL2, MRPL20, MRPL21, MRPL22, MRPL23, MRPL24, MRPL27, MRPL28, MRPL3, MRPL30, MRPL32, MRPL33, MRPL34, MRPL35, MRPL36, MRPL37, MRPL38, MRPL39, MRPL4, MRPL40, MRPL41, MRPL42, MRPL43, MRPL44, MRPL45, MRPL46, MRPL47, MRPL48, MRPL49, MRPL50, MRPL51, MRPL52, MRPL53, MRPL54, MRPL55, MRPL57, MRPL9, OXA1L.